AKR1C4, aldo-keto reductase family 1, member C4 (Homo sapiens)
============================================================

Lipid-related gene in the LIPID MAPS Proteome Database (LMP000718). Gene ID 1109. UniProt P17516.

Synonyms: 3-alpha-HSD; C11; CDR; CHDR; DD-4; DD4; HAKRA
Alternate names: aldo-keto reductase family 1 member C4; 3-alpha-HSD1; dihydrodiol dehydrogenase isozyme DD4; type I 3-alpha-hydroxysteroid dehydrogenase; chlordecone reductase; 3-alpha hydroxysteroid dehydrogenase, type I; dihydrodiol dehydrogenase 4
Map Location: 10p15.1
EC Number: 1.1.1.-
Summary: This gene encodes a member of the aldo/keto reductase superfamily, which consists of more than 40 known enzymes and proteins. These enzymes catalyze the conversion of aldehydes and ketones to their corresponding alcohols by utilizing NADH and/or NADPH as cofactors. The enzymes display overlapping but distinct substrate specificity. This enzyme catalyzes the bioreduction of chlordecone, a toxic organochlorine pesticide, to chlordecone alcohol in liver. This gene shares high sequence identity with three other gene members and is clustered with those three genes at chromosome 10p15-p14. [provided by RefSeq, Jul 2008]
Catalytic Activity: A 3-alpha-hydroxysteroid + NAD(P)(+) = a 3- oxosteroid + NAD(P)H.
Catalytic Activity: Chlordecone alcohol + NADP(+) = chlordecone + NADPH.
Disease: 46,XY sex reversal 8 (SRXY8) [MIM
Function: Catalyzes the transformation of the potent androgen dihydrotestosterone (DHT) into the less active form, 5-alpha- androstan-3-alpha,17-beta-diol (3-alpha-diol). Also has some 20- alpha-hydroxysteroid dehydrogenase activity. The biotransformation of the pesticide chlordecone (kepone) to its corresponding alcohol leads to increased biliary excretion of the pesticide and concomitant reduction of its neurotoxicity since bile is the major excretory route.
Ptm: The N-terminus is blocked.
Similarity: Belongs to the aldo/keto reductase family.
Subcellular Location: Cytoplasm.
Subunit: Monomer.
Tissue Specificity: Liver specific. {ECO
KEGG pathways: Primary bile acid biosynthesis; Steroid hormone biosynthesis
GO function: aldo-keto reductase (NADP) activity (TAS); androsterone dehydrogenase activity (IDA); bile acid transmembrane transporter activity (TAS); chlordecone reductase activity (IEA); electron carrier activity (TAS); oxidoreductase activity, acting on NAD(P)H, quinone or similar compound as acceptor (IDA); retinal dehydrogenase activity (IDA)
GO process: androgen metabolic process (TAS); bile acid and bile salt transport (TAS); bile acid biosynthetic process (TAS); bile acid metabolic process (TAS); cellular response to jasmonic acid stimulus (IDA); daunorubicin metabolic process (IMP); doxorubicin metabolic process (IMP); phototransduction, visible light (TAS); retinoid metabolic process (TAS); small molecule metabolic process (TAS); steroid metabolic process (TAS)
GO component: cytoplasm (TAS); cytosol (TAS); extracellular vesicular exosome (IDA)
Domains: Aldo/keto reductase; Aldo/keto reductase subgroup; Aldo/keto reductase, conserved site; NADP-dependent oxidoreductase domain